MMP2 (matrix metallopeptidase 2 (gelatinase A, 72kDa gelatinase, 72kDa type IV collagenase))
Signalling relations curated in SPIKE. Organism: Homo sapiens.

Member of: MMPs (family)
Upstream: MMP14 activates (+) MMP2 [Sounni 2002, PMID 11857380]
Upstream: ATF2 activates (+) MMP2 by transcription regulation [Song 2006, PMID 17079470]
Upstream: TP53 activates (+) MMP2 by transcription regulation. Automated transfer [Riley 2008, PMID 18431400]
Upstream: AR activates (+) MMP2 by transcription regulation [Li 2007, PMID 16888681]
Upstream: GNAI1 activates (+) MMP2 [Kraus 2004, PMID 15313914]
Upstream: FOXM1 regulates (effect not stated) MMP2 by transcription regulation [Dai 2007, PMID 17404569]
Upstream: ATF2 regulates (effect not stated) MMP2 by transcription regulation [Song 2006, PMID 17079470]
Upstream: FOXM1 activates (+) MMP2 by transcription regulation [Dai 2007, PMID 17404569]
Downstream: MMP2 inhibits (-) Collagen-IV [Roach 2002, PMID 11914015]
Downstream: MMP2 activates (+) EGFR [Kraus 2004, PMID 15313914]
Interacts with: COL1A1 (IP) [PMID 16189514]; CLDN1 (IP) [PMID 16189514]; BCAN (IP) [PMID 16189514]; HSP90AA1 (Y2H) [PMID 15146192, 17145710]; TGFB1 (IP) [PMID 16189514]; TIMP2 (Y2H) [PMID 17145710]; TIMP4 (IP) [PMID 16189514]; TIMP3 (IP) [PMID 16189514]